Causal activity model. Organism: Homo sapiens.

1. G protein-coupled receptor activity, enabled by MRGPRD [direct assay: PMID 23091359]
   input: GNAQ [PMID 23091359]
   occurs in: plasma membrane [PMID 15037633]
   part of: phospholipase C-activating G protein-coupled receptor signaling pathway [PMID 23091359]
   small-molecule activator (+): (S)-3-aminoisobutyrate
   directly positively regulates (+) step 2 (GNAQ G protein activity) [direct assay: PMID 37591889]

2. G protein activity, enabled by GNAQ [direct assay: PMID 37991948]
   occurs in: plasma membrane [PMID 19001095]
   part of: phospholipase C-activating G protein-coupled receptor signaling pathway [PMID 37991948]
   directly positively regulates (+) step 3 (PLCB3 phosphatidylinositol-4,5-bisphosphate phospholipase C activity) [direct assay: PMID 37991948]

3. phosphatidylinositol-4,5-bisphosphate phospholipase C activity, enabled by PLCB3 [direct assay: PMID 9188725]
   occurs in: cytoplasm [PMID 29122926]
   output: 1D-myo-inositol 1,4,5-trisphosphate(6-) [PMID 9188725]; 1,2-diacyl-sn-glycerol [PMID 9188725]
   part of: phospholipase C-activating G protein-coupled receptor signaling pathway [PMID 20966218]

Gene products: GNAQ, MRGPRD, PLCB3

Model: MRGPRD-mediated signaling via G-alpha-q (phospholipase c-activating, IP3, DAG) following activation by beta-aminoisobutyrate (Human).